Pathway: zymosterol biosynthesis
Organism: Methylotuvimicrobium alcaliphilum (strain DSM 19304 / NCIMB 14124 / VKM B-2133 / 20Z) (Methylomicrobium alcaliphilum)

Class: Steroid biosynthesis

Sub-pathway: zymosterol from lanosterol
Member: Delta(14)-sterol reductase, gene erg (MEALZ_1312), UniProt G4SW86, EC 1.3.1.70
  4,4-dimethyl-5alpha-cholesta-8,24-dien-3beta-ol + NADP(+) = 4,4-dimethyl-5alpha-cholesta-8,14,24-trien-3beta-ol + NADPH + H(+) [RHEA:18561] PMID:25307054
  Location: Cell inner membrane; Multi-pass membrane protein
  Evidence for the pathway: curator inference
